MIR142 (microRNA 142)
Signalling relations curated in SPIKE. Organism: Homo sapiens.

Upstream: ADAR inhibits (-) MIR142. Editing of pri-miR-142, the precursor of miRNA-142, expressed in hematopoietic tissues, resulted in suppression of its processing by Drosha. The edited pri-miR-142 was degraded by Tudor-SN, a component of RISC and also a ribonuclease specific to inosine-containing dsRNAs. [Yang 2006, PMID 16369484]
Upstream: ADARB1 inhibits (-) MIR142. Editing of pri-miR-142, the precursor of miRNA-142, expressed in hematopoietic tissues, resulted in suppression of its processing by Drosha. The edited pri-miR-142 was degraded by Tudor-SN, a component of RISC and also a ribonuclease specific to inosine-containing dsRNAs [Yang 2006, PMID 16369484]